tet1 (ZFIN:ZDB-GENE-090312-88)
Organism: Danio rerio
Type: Gene Ontology causal activity model

Annotated activities:
- tet1 acts causally upstream of or within cellular response to lipopolysaccharide [mutant phenotype: PMID 27418527]
- tet1 acts causally upstream of or within regulation of interleukin-13 production [mutant phenotype: PMID 27418527]